Organism: Homo sapiens
Source: GPCRdb, gpcr class

Members (350):
- OR10A2, OR10A3, OR10A4, OR10A5, OR10A6, OR10A7, OR10AC1, OR10AD1, OR10AG1, OR10C1, OR10D3, OR10G2, OR10G3, OR10G4, OR10G6, OR10G7, OR10G8, OR10G9, OR10H1, OR10H2, OR10H3, OR10H4, OR10H5, OR10J1, OR10J3, OR10J4, OR10J5, OR10K1, OR10K2, OR10P1, OR10Q1, OR10R2, OR10S1, OR10T2, OR10V1, OR10W1, OR10X1, OR10Z1, OR11A1, OR11G2, OR11H1, OR11H12, OR11H2, OR11H4, OR11H6, OR11H7, OR11L1, OR12D1, OR12D2, OR12D3
- OR13A1, OR13C2, OR13C3, OR13C4, OR13C5, OR13C7, OR13C8, OR13C9, OR13D1, OR13F1, OR13G1, OR13H1, OR13J1, OR14A16, OR14A2, OR14C36, OR14I1, OR14J1, OR14K1, OR14L1, OR1A1, OR1A2, OR1B1, OR1C1, OR1D2, OR1D4, OR1D5, OR1E1, OR1E2, OR1E3, OR1F1, OR1G1, OR1I1, OR1J1, OR1J2, OR1J4, OR1K1, OR1L1, OR1L3, OR1L4, OR1L6, OR1L8, OR1M1, OR1N1, OR1N2, OR1P1, OR1Q1, OR1S1, OR1S2, OR2A1
- OR2A12, OR2A14, OR2A2, OR2A25, OR2A4, OR2A5, OR2A7, OR2AE1, OR2AG1, OR2AG2, OR2AJ1, OR2AK2, OR2AP1, OR2AT4, OR2B11, OR2B2, OR2B3, OR2B6, OR2C1, OR2C3, OR2D2, OR2D3, OR2F1, OR2F2, OR2G2, OR2G3, OR2G6, OR2H1, OR2H2, OR2J1, OR2J2, OR2J3, OR2K2, OR2L13, OR2L2, OR2L3, OR2L5, OR2L8, OR2M2, OR2M3, OR2M4, OR2M5, OR2M7, OR2S2, OR2T1, OR2T10, OR2T11, OR2T12, OR2T2, OR2T27
- OR2T29, OR2T3, OR2T33, OR2T34, OR2T35, OR2T4, OR2T5, OR2T6, OR2T7, OR2T8, OR2V1, OR2V2, OR2W1, OR2W3, OR2Y1, OR2Z1, OR3A1, OR3A2, OR3A3, OR4A15, OR4A16, OR4A47, OR4A5, OR4A8, OR4B1, OR4C11, OR4C12, OR4C13, OR4C15, OR4C16, OR4C3, OR4C45, OR4C46, OR4C5, OR4C6, OR4D1, OR4D10, OR4D11, OR4D2, OR4D5, OR4D6, OR4D9, OR4E1, OR4E2, OR4F15, OR4F17, OR4F21, OR4F3, OR4F4, OR4F5
- OR4F6, OR4K1, OR4K13, OR4K14, OR4K15, OR4K17, OR4K2, OR4K3, OR4K5, OR4L1, OR4M1, OR4M2, OR4M2B, OR4N2, OR4N4, OR4N4C, OR4N5, OR4P4, OR4Q2, OR4Q3, OR4S1, OR4S2, OR4X1, OR4X2, OR5A1, OR5A2, OR5AC1, OR5AC2, OR5AK2, OR5AL1, OR5AN1, OR5AP2, OR5AR1, OR5AS1, OR5AU1, OR5B12, OR5B17, OR5B2, OR5B21, OR5B3, OR5C1, OR5D13, OR5D14, OR5D16, OR5D18, OR5F1, OR5G3, OR5H1, OR5H14, OR5H15
- OR5H2, OR5H6, OR5H8, OR5I1, OR5J2, OR5K1, OR5K2, OR5K3, OR5K4, OR5L1, OR5L2, OR5M1, OR5M10, OR5M11, OR5M3, OR5M8, OR5M9, OR5P2, OR5P3, OR5T1, OR5T2, OR5T3, OR5V1, OR5W2, OR6A2, OR6B1, OR6B2, OR6B3, OR6C1, OR6C2, OR6C3, OR6C4, OR6C6, OR6C65, OR6C68, OR6C70, OR6C74, OR6C75, OR6C76, OR6F1, OR6J1, OR6K2, OR6K3, OR6K6, OR6M1, OR6N1, OR6N2, OR6P1, OR6Q1, OR6S1
- OR6T1, OR6V1, OR6X1, OR6Y1, OR7A10, OR7A17, OR7A5, OR7C1, OR7C2, OR7D2, OR7D4, OR7E24, OR7G1, OR7G2, OR7G3, OR8A1, OR8B12, OR8B2, OR8B3, OR8B4, OR8B8, OR8D1, OR8D2, OR8D4, OR8G1, OR8G5, OR8H1, OR8H2, OR8H3, OR8I2, OR8J1, OR8J2, OR8J3, OR8K1, OR8K3, OR8K5, OR8S1, OR8U1, OR8U3, OR8U8, OR8U9, OR9A2, OR9A4, OR9G1, OR9G4, OR9G9, OR9I1, OR9K2, OR9Q1, OR9Q2

Category: Class O2 (tetrapod specific odorant)